octanoyl-CoA + L-phenylalanine = N-(octanoyl)-L-phenylalanine + CoA + H(+)
Rhea reaction RHEA:88423

Left side:
- octanoyl-CoA [octanoyl-CoA(4−)]: CHEBI:57386; formula C29H46N7O17P3S, charge -4; SMILES CCCCCCCC(=O)SCCNC(=O)CCNC(=O)[C@H](O)C(C)(C)COP(=O)([O-])OP(=O)([O-])OC[C@H]1O[C@@H](n2cnc3c(N)ncnc32)[C@H](O)[C@@H]1OP(=O)([O-])[O-]
- L-phenylalanine [L-phenylalanine zwitterion]: CHEBI:58095; formula C9H11NO2, charge 0; SMILES [NH3+][C@@H](Cc1ccccc1)C(=O)[O-]
Right side:
- N-(octanoyl)-L-phenylalanine [N-(octanoyl)-L-phenylalanine(1-)]: CHEBI:747643; formula C17H24NO3, charge -1
- CoA [coenzyme A(4−)]: CHEBI:57287; formula C21H32N7O16P3S, charge -4; SMILES CC(C)(COP(=O)([O-])OP(=O)([O-])OC[C@H]1O[C@@H](n2cnc3c(N)ncnc32)[C@H](O)[C@@H]1OP(=O)([O-])[O-])[C@@H](O)C(=O)NCCC(=O)NCCS
- H(+) [hydron]: CHEBI:15378; formula H, charge 1; SMILES [H+]
Status: approved, chemically balanced.
Specific form of: a fatty acyl-CoA + L-phenylalanine = an N-acyl-L-phenylalanine + CoA + H(+) (RHEA:88239)

Literature: PMID:34099916
